Trichloroacetic Acid
Homo sapiens, Comparative Toxicogenomics Database, MeSH D014238

Trichloroacetic Acid results in increased expression of protein:
- IL1B, IL6 (PMID 29953848)

Trichloroacetic Acid results in increased expression of mRNA:
- HMOX1 (PMID 31755747)

Trichloroacetic Acid results in decreased secretion of protein:
- IL10 (PMID 29953848)

Trichloroacetic Acid results in increased activity of protein:
- PPARA (PMID 10581215)

Interactions in context:
- [Trichloroacetic Acid co-treated with Tetradecanoylphorbol Acetate co-treated with Ionomycin] results in increased expression of CD69 protein (PMID 26343699)
- Trichloroacetic Acid results in decreased expression of and results in decreased secretion of CXCL8 protein (PMID 29953848)
- [CYP2E1 protein results in increased oxidation of Tetrachloroethylene] which results in increased abundance of Trichloroacetic Acid (PMID 29897530)
- [CYP2E1 protein results in increased oxidation of Trichloroethylene] which results in increased abundance of Trichloroacetic Acid (PMID 29897530)
- [Trichloroacetic Acid co-treated with Tetradecanoylphorbol Acetate co-treated with Ionomycin] results in increased expression of IFNG mRNA (PMID 26343699)
- [Trichloroacetic Acid co-treated with Tetradecanoylphorbol Acetate co-treated with Ionomycin] results in increased expression of IL2 mRNA (PMID 26343699)
- [Trichloroacetic Acid co-treated with Tetradecanoylphorbol Acetate co-treated with Ionomycin] results in increased expression of IL2 protein (PMID 26343699)
- [Trichloroacetic Acid co-treated with Tetradecanoylphorbol Acetate co-treated with Ionomycin] results in increased expression of IL2RA protein (PMID 26343699)
- Trichloroacetic Acid results in increased expression of and results in decreased secretion of TNF protein (PMID 29953848)

Effects on cell and tissue processes:
- [Trichloroacetic Acid co-treated with Tetradecanoylphorbol Acetate co-treated with Ionomycin] affects cell death, in Jurkat Cells (PMID 26343699)
